Compound: 1-O-(1Z-Tetradecenyl)-2-(9Z-octadecenoyl)-sn-glycerol
KEGG compound C13864

[Properties]
* Formula: C35H66O4
* Exact mass: 550.4961
* Mol weight: 550.8961

[Classification]
* Lipids > GL  Glycerolipids > GL02 Diradylglycerols > GL0204 1Z-alkenylacylglycerols

[Cross-references]
* PubChem: 854109
* ChEBI: 34111
* LIPIDMAPS: LMGL02040001
* 3DMET: B04607
* NIKKAJI: J2.787.049J
